Pathway: lipoprotein biosynthesis (diacylglyceryl transfer)
Organism: Nitrobacter winogradskyi (strain ATCC 25391 / DSM 10237 / CIP 104748 / NCIMB 11846 / Nb-255)

Class: Protein modification

Member: Phosphatidylglycerol--prolipoprotein diacylglyceryl transferase, gene lgt (Nwi_2504), UniProt Q3SPN4, EC 2.5.1.145
  L-cysteinyl-[prolipoprotein] + a 1,2-diacyl-sn-glycero-3-phospho-(1'-sn-glycerol) = an S-1,2-diacyl-sn-glyceryl-L-cysteinyl-[prolipoprotein] + sn-glycerol 1-phosphate + H(+) [RHEA:56712]
  Location: Cell inner membrane; Multi-pass membrane protein
  Evidence for the pathway: by sequence model
